# 11-cis-retinyl-palmitate hydrolase
EC 3.1.1.63
Class: Hydrolases > Acting on ester bonds > Carboxylic-ester hydrolases
Systematic name: 11-cis-retinyl-palmitate acylhydrolase
Also called: 11-cis-retinol palmitate esterase; RPH

[Reaction]
* 11-cis-retinyl palmitate + H2O = 11-cis-retinol + palmitate

[Reactions in KEGG]
* 11-cis-Retinyl palmitate + H2O <=> 11-cis-Retinol + Hexadecanoic acid (R03049)

[Substrates]
* 11-cis-retinyl palmitate; H2O

[Products]
* 11-cis-retinol; palmitate

[Pathways]
* Retinol metabolism (map00830)

[Comment]
* Activated by bile salts.

[History]
* EC 3.1.1.63 created 1989

[References]
* Blaner WS et al. Hydrolysis of 11-cis- and all-trans-retinyl palmitate by homogenates of human retinal epithelial cells. J Biol Chem 262:53-8 (1987) PMID:3793734
* Blaner WS et al. Rat liver retinyl palmitate hydrolase activity. Relationship to cholesteryl oleate and triolein hydrolase activities. Biochim Biophys Acta 794:419-27 (1984) PMID:6743673
